Pathway figure: Realigning the LIGHT signaling network to control dysregulated inflammation
Paper: Realigning the LIGHT signaling network to control dysregulated inflammation. Carl F. Ware, et al. J Exp Med. 2022 Jul 4;219(7):e20220236. PMC9130030, F1
Text mining of the figure suggests these Homo sapiens genes: BTLA, LTBR, CD160

Caption: LIGHT signaling network. The arrows indicate the ligand–receptor interactions; single arrows indicate monodirectional; double-headed arrows indicate bidirectional signaling. LIGHT is a ligand for both HVEM and LTβR. DcR3 competitively inhibits LIGHT binding to LTβR and HVEM, blocking their signaling actions. LIGHT expression requires activation of T cells, whereas differentiated effector cells, such as neutrophils and NK cells, constitutively express LIGHT. HVEM also binds the two immunoglobulin superfamily members, BTLA and CD160. CD160 has two forms, as transmembrane and the dominant glycosphingolipid-linked form. In cells that coexpress HVEM, CD160, and BTLA, CD160 competes with BTLA for HVEM serving to downmodulate inhibitory BTLA signaling. As an example of bidirectional signaling, HVEM activates BTLA’s inhibitory pathway and reciprocally BTLA initiates HVEM’s activation of NF-κB transcription factors. Lymphocytes can coexpress HVEM, BTLA and CD160, forming complexes in cis. For example, naive T cells are initially restricted to BTLA and HVEM coexpression; however, following activation CD8 effector T cells coexpress all four proteins. The binding interactions among these proteins occur at intercellular contacts, such as T cell–dendritic cells during antigen recognition. Soluble LIGHT binds its receptors with high affinity, thus acting in a systemic fashion. In contrast, the relative low affinity of HVEM for BTLA and CD160 requires cell contact to activate signaling.
